Pathway figure: Long-term synaptic plasticity at inhibitory synapses
Paper: Long-term synaptic plasticity at inhibitory synapses. Pablo E. Castillo, et al. Curr Opin Neurobiol. ;21(2):328-338. PMC3092861, F1

Caption: A. eCB-mediated I-LTD mediated is triggered by postsynaptic activation of group I metabotropic glutamate receptors (mGluR-I), leading to the production of diacylglyercol (DAG) by phospholipase C (PLC). Diacylglycerol lipase (DGL) converts DAG to the major eCB, 2-AG, which is released from the postsynaptic cell and travels back across the synapse to activate type 1 cannabinoid receptors (CB1Rs) on the GABAergic terminal. CB1R activation subsequently reduces protein kinase A activity. Coincident interneuronal activity increases intracellular calcium via voltage-gated calcium channels (VGCCs) and enhances calcineurin (CaN) activity. Combined reduction and enhancement of PKA and CaN activity, respectively, may lower the phosphorylation status of an unidentified substrate in the release machinery to persistently depress GABA release in a Rim1α-dependent manner. B. I-LTP mediated by brain-derived neurotrophic factor (BDNF) is initiated by intracellular calcium rise due to opening of either NMDARs or VGCCs, or calcium release from intracellular stores, depending on the synapse and brain region. Postsynaptic GABABR activation reportedly can lead to calcium release from stores via an unknown mechanism. BDNF acts as a retrograde messenger to activate TrkB receptor tyrosine kinases on the inhibitory terminal to potentiate GABA release through an unclear pathway. C. I-LTP mediated by nitric oxide (NO) is induced by intracellular calcium rise in the postsynaptic cell via opening of NMDARs to activate nitric oxide synthase (NOS). NO readily permeates through the membrane and stimulates presynaptic guanylate cyclase (GC), augmenting cGMP levels to enhance GABA release. Mu-opioid receptors (μORs) antagonize the ability of NO to increase cGMP signaling. D. Glutamate (Glu) can also directly activate presynaptic NMDARs on the GABAergic interneuron, without the need for retrograde messengers. Depending on the synapse, calcium increase at the terminals can depress GABA release through uncharacterized mechanisms or potentiate GABA release in a PKA- and RIM1α-dependent manner.
